Equation: (2E,6E,10E)-geranylgeranyl diphosphate + H2O = verrucosan-2beta-ol + diphosphate
Left side:
- (2E,6E,10E)-geranylgeranyl diphosphate [2-trans,6-trans,10-trans-geranylgeranyl diphosphate(3−)]: CHEBI:58756; formula C20H33O7P2, charge -3; SMILES CC(C)=CCC/C(C)=C/CC/C(C)=C/CC/C(C)=C/COP(=O)([O-])OP(=O)([O-])[O-]
- H2O [water]: CHEBI:15377; formula H2O, charge 0; SMILES O
Right side:
- verrucosan-2beta-ol [verrucosan-2β-ol]: CHEBI:194192; formula C20H34O, charge 0; SMILES CC(C)[C@@H]1CC[C@]2(C)CC[C@@]3(C)C[C@H]4C[C@@]4(C)[C@@H](O)[C@@H]3[C@@H]12
- diphosphate [diphosphate(3−)]: CHEBI:33019; formula HO7P2, charge -3; SMILES O=P([O-])([O-])OP(=O)([O-])O
Reaction SMILES (left to right): CC(C)=CCC/C(C)=C/CC/C(C)=C/CC/C(C)=C/COP(=O)([O-])OP(=O)([O-])[O-].[H]O[H]>>[H][C@@]12C[C@]3(C)CC[C@@]4(C)CC[C@@H](C(C)C)[C@]4([H])[C@@]3([H])[C@H](O)[C@]1(C)C2.O=P([O-])([O-])OP(=O)([O-])O
Status: approved, chemically balanced.

Enzymes curated in Swiss-Prot (2 proteins, 2 organisms):
- Chloroflexus aurantiacus (strain ATCC 29364 / DSM 637 / Y-400-fl): chlTC2 (P0DYA4; physiological direction left-to-right; experimental; PMID:28371074)
- Chloroflexus islandicus: chlTC5 (A0A178MLU0; physiological direction left-to-right; experimental; PMID:28371074)

Literature: PMID:28371074

Enzyme classification: EC 4.2.3.208, verrucosan-2beta-ol synthase
Cross-references: MetaCyc RXN-23538; KEGG R13101
Rhea entry RHEA:75155.
